A KEGG ortholog group

## Reactions catalysed
* 3-Methylbutanoyl-CoA + FAD <=> 3-Methylcrotonyl-CoA + FADH2 (R04095)

## Pathways
* Valine, leucine and isoleucine degradation (map00280)
* Metabolic pathways (map01100)

## Modules
* Leucine degradation, leucine => acetoacetate + acetyl-CoA (M00036)

## Diseases
* Isovaleric acidemia (H00173)
* Secondary hyperammonemia (H01400)

## Functional classification
* Enzymes > 1. Oxidoreductases > 1.3  Acting on the CH-CH group of donors > 1.3.8  With a flavin as acceptor > 1.3.8.4  this ortholog

This ortholog is isovaleryl-CoA dehydrogenase.
KEGG ortholog K00253
Symbol: IVD, ivd
EC: 1.3.8.4

## Genes in model organisms
* Homo sapiens (human): IVD
* Mus musculus (house mouse): Ivd
* Drosophila melanogaster (fruit fly): CG6638
* Caenorhabditis elegans (nematode): ivd-1
* Arabidopsis thaliana (thale cress): IVD
* Rattus norvegicus (rat): Ivd
* Danio rerio (zebrafish): ivd
* Oryza sativa japonica (Japanese rice): IVD
* Pseudomonas aeruginosa PAO1: liuA

## Cross-references
* COG: COG1960
* GO: 0008470

## References
* Parimoo B and Tanaka K. Structural organization of the human isovaleryl-CoA dehydrogenase gene. Genomics 15:582-90 (1993) PMID:8468053
* Matsubara Y et al. Molecular cloning and nucleotide sequence of cDNAs encoding the precursors of rat long chain acyl-coenzyme A, short chain acyl-coenzyme A, and isovaleryl-coenzyme A dehydrogenases. Sequence homology of four enzymes of the acyl-CoA dehydrogenase family. J Biol Chem 264:16321-31 (1989) PMID:2777793
